MNXR117327: RXN-12060.c

Reaction: uridine 2'-phosphate + H(+) = 2',3'-cyclophospho-UMP + H2O
Mass and charge balanced.
Compounds:
- uridine 2'-phosphate (MNXM13238; chebi:77802), C9H11N2O9P, charge -2, SMILES O=C1C=CN([C@@H]2O[C@H](CO)[C@@H](O)[C@H]2OP(=O)([O-])[O-])C(=O)N1
- H(+) (MNXM1; mnx:PROTON), H, charge 1, SMILES [H+]
- 2',3'-cyclophospho-UMP (MNXM3150; chebi:60873), C9H10N2O8P, charge -1, SMILES O=C1C=CN([C@@H]2O[C@H](CO)[C@H]3OP(=O)([O-])O[C@H]32)C(=O)N1
- H2O (WATER; mnx:WATER), H2O, charge 0, SMILES [H]O[H]
EC numbers: 3.1.4.37 (2',3'-cyclic-nucleotide 3'-phosphodiesterase)

The same reaction in each source database:
- MetaCyc RXN-12060: uridine 2'3'-cyclic monophosphate + H2O => H+ + uridine 2'-monophosphate
- Rhea 37239: 2',3'-cyclophospho-UMP + H2O = uridine 2'-phosphate + H(+)
- SABIO-RK 12076: H2O + 2',3'-Cyclic UMP = Uridine 2'-phosphate
- ModelSEED rxn17868 (RXN-12060.c): H2O + 2',3'-Cyclic UMP = H+ + Uridine 2'-phosphate
